Protein complexes predicted from mass spectrometry experiments, hu.MAP 3.0, confidence level 1 of 6 (1 is the highest)
Organism: Homo sapiens

Complex 03000.1: KLHL41, ELAPOR1
Complex 03001.1: GOLGA8A, GJB5, PRR4
Complex 03002.1: RABEP1, TAX1BP1, RABGEF1
Complex 03003.1: NIT2, TNN
Complex 03004.1: BCLAF3, ERH
Complex 03005.1: CSRP3, GAB3
Complex 03006.1: OSMR, KCNJ15, TMEM204
Complex 03007.1: CFC1, ADAMTS14
Complex 03008.1: KLKB1, ZBTB1
Complex 03009.1: GNAT3, HRAS, GNA13, OTUD3
Complex 03010.1: CEBPB, DDIT3, CEBPA
Complex 03011.1: LATS1, MYOM1, MYBPC1, TTN, MYOZ1, LATS2
Complex 03012.1: AKR7A2, AKR7A3, AKR7L
Complex 03013.1: SCAMP3, LMNB1
Complex 03014.1: CNTF, CORO7
Complex 03015.1: KLKB1, ZNF76, ZBTB1
Complex 03016.1: TMEM8B, GLRB, BTNL8, OSBP2
Complex 03017.1: KIZ, CCDC57, SCLT1
Complex 03018.1: GYPB, BZW1, EIF2B4
Complex 03019.1: SLU7, GCFC2, SNW1, DHX8, RAB43, C1orf52, CCDC12, CACTIN, PPWD1, ZNF830, USB1, GPATCH1, YJU2, DHX35, RBM22, TFIP11, ISY1, PPIE, PPIL1, FAM32A
Complex 03020.1: CCNG1, PPP2R5A, PPP2R5E, SGO1, C1orf21
Complex 03021.1: ERAP1, PRSS50
Complex 03022.1: CEP104, VWA5B2, LOXL4
Complex 03023.1: HCN1, HCN3, HCN2, HCN4
Complex 03024.1: DNAL4, STOX1
Complex 03025.1: PCDHB13, PCDHB11
Complex 03026.1: ALKBH2, LCN15
Complex 03027.1: UQCC6, GHITM
Complex 03028.1: DHRS3, INTS15, FEM1A, INTS13, INTS10
Complex 03029.1: VPS36, SNF8, VPS25
Complex 03030.1: IL2, IL17A
Complex 03031.1: FAM86B2, ARHGEF40, LPAR4
Complex 03032.1: PAGE2B, OGDHL
Complex 03033.1: LIMK2, SFTPA2, NKIRAS1
Complex 03034.1: CHMP1A, CHMP5, CHMP3
Complex 03035.1: SLC1A1, SLC1A4, APOOL, DNAJC19, TVP23C, SLC25A21, COA3, NUMBL
Complex 03036.1: SSTR5, TBC1D8B, LRRC25
Complex 03037.1: C15orf61, VIPR2, AIG1
Complex 03038.1: MORN2, C8orf74
Complex 03039.1: DCN, KLHL17
